A drug

[Efficacy]
Active immunization (smallpox)

Name of this drug: Smallpox vaccine (USP)
KEGG drug D05295

[Classification]
Anatomical Therapeutic Chemical (ATC) classification > J ANTIINFECTIVES FOR SYSTEMIC USE > J07 VACCINES > J07B VIRAL VACCINES > J07BX Other viral vaccines > J07BX01 Smallpox and monkeypox vaccines

[Comment]
ATC code: J07BX01

[Cross-references]
PubChem: 17398270
